A KEGG ortholog group

## Pathways
* Endocrine resistance (map01522)
* Platinum drug resistance (map01524)
* Cell cycle (map04110)
* p53 signaling pathway (map04115)
* Cellular senescence (map04218)
* Cushing syndrome (map04934)
* Human cytomegalovirus infection (map05163)
* Human T-cell leukemia virus 1 infection (map05166)
* Pathways in cancer (map05200)
* Viral carcinogenesis (map05203)
* MicroRNAs in cancer (map05206)
* Pancreatic cancer (map05212)
* Glioma (map05214)
* Melanoma (map05218)
* Bladder cancer (map05219)
* Chronic myeloid leukemia (map05220)
* Non-small cell lung cancer (map05223)
* Hepatocellular carcinoma (map05225)

## Diseases
* Chronic myeloid leukemia (H00004)
* Burkitt lymphoma (H00008)
* Adult T-cell leukemia (H00009)
* Non-small cell lung cancer (H00014)
* Malignant pleural mesothelioma (H00015)
* Oral cancer (H00016)
* Esophageal cancer (H00017)
* Pancreatic cancer (H00019)
* Bladder cancer (H00022)
* Penile cancer (H00025)
* Osteosarcoma (H00036)
* Melanoma (H00038)
* Squamous cell carcinoma (H00040)
* Glioma (H00042)
* Cholangiocarcinoma (H00046)
* Gallbladder cancer (H00047)
* Hepatocellular carcinoma (H00048)
* Nasopharyngeal cancer (H00054)
* Laryngeal cancer (H00055)
* Mycosis fungoides (H01463)
* Mantle cell lymphoma (H01464)
* Salivary gland cancer (H01508)
* Tonsillar cancer (H01509)
* Retinoblastoma (H01513)
* Meningioma (H01556)
* Primary central nervous system lymphoma (H02424)
* Diffuse large B-cell lymphoma, not otherwise specified (H02434)
* Melanoma-astrocytoma syndrome (H02942)

Name of this ortholog: cyclin-dependent kinase inhibitor 2A
KEGG ortholog K06621
Symbol: CDKN2A, P16, INK4A

## Genes in model organisms
* Homo sapiens (human): CDKN2A
* Mus musculus (house mouse): Cdkn2a
* Rattus norvegicus (rat): Cdkn2a

## Cross-references
* GO: 0004861

## References
* Serrano M et al. A new regulatory motif in cell-cycle control causing specific inhibition of cyclin D/CDK4. Nature 366:704-7 (1993) PMID:8259215
* Stott FJ et al. The alternative product from the human CDKN2A locus, p14(ARF), participates in a regulatory feedback loop with p53 and MDM2. EMBO J 17:5001-14 (1998) PMID:9724636
